Reaction: H2O + Phosphatidylethanolamine <-> Fatty acid + 2-Acyl-sn-glycero-3-phosphoethanolamine (SABIO-RK)